Okadaic Acid
organism not stated, Comparative Toxicogenomics Database, MeSH D019319

Okadaic Acid results in increased phosphorylation of protein:
- BCL2 (PMID 7654318)
- RBL2 (PMID 16936753)

Okadaic Acid results in decreased activity of protein:
- PPP1CA, PPP2CA (PMID 16059913)

Interactions in context:
- Okadaic Acid results in increased phosphorylation of and results in increased degradation of NFKBIA protein (PMID 10661865)
- Okadaic Acid binds to [PPP2R1A protein binds to PPP2CA protein] (PMID 19916524)
- Okadaic Acid binds to and results in decreased activity of PPP4C protein (PMID 15767308)
- Okadaic Acid binds to and results in decreased activity of PPP5C protein (PMID 15767308)

Effects on cell and tissue processes:
- Okadaic Acid results in increased apoptotic process, in Lymphocytes, Cell Line (PMID 7654318)
- [Okadaic Acid results in increased apoptotic process] which results in increased phosphorylation of BCL2 protein, in Lymphocytes, Cell Line (PMID 7654318)
